Automatic matches of the figure's words to Homo sapiens gene names (unchecked): MMP9, SHH, GLI1, SMO

Caption: PN1 disrupts reduces SHH expression, leading to reduction of downstream Hh effectors and tumor growth. Treatment with Hh inhibitor (b) GDC-0449 blocks another avenue of Hh signaling leading to inhibition of SMO. The combined effect slows the growth of prostate metastatic cells, potentially through changes in angiogenesis. The PN1 arm of the pathway can be inhibited by MMP9 activity.
Paper: Protease nexin 1 inhibits hedgehog signaling in prostate adenocarcinoma. Chad M. McKee, et al. J Clin Invest. 2012 Nov 1;122(11):4025-4036. PMC3484431, F9
Pathway figure: Protease nexin 1 inhibits hedgehog signaling in prostate adenocarcinoma
